Curated chemical-gene interactions, Comparative Toxicogenomics Database
Organism: Mus musculus

The compound results in increased expression of protein:
- Mcpt1 (PMID 29792201)
- Tnf (PMID 27693598)

Interactions in context:
- [Antigens, Dermatophagoides co-treated with the compound] results in decreased expression of CCL11 mRNA (PMID 29792201)
- [Antigens, Dermatophagoides co-treated with the compound] results in increased expression of CCL11 protein (PMID 29792201)
- the compound promotes the reaction [Antigens, Dermatophagoides results in increased expression of CCL11 mRNA] (PMID 29792201)
- [Antigens, Dermatophagoides co-treated with the compound] results in increased expression of CCL17 mRNA (PMID 29792201)
- [Antigens, Dermatophagoides co-treated with the compound] results in increased expression of CCL20 mRNA (PMID 29792201)
- [Antigens, Dermatophagoides co-treated with the compound] results in increased expression of CD177 mRNA (PMID 29792201)
- [Antigens, Dermatophagoides co-treated with the compound] results in increased expression of CLCA1 mRNA (PMID 29792201)
- the compound promotes the reaction [Antigens, Dermatophagoides results in increased expression of CLCA1 protein] (PMID 29792201)
- [Antigens, Dermatophagoides co-treated with the compound] results in increased expression of CLEC10A mRNA (PMID 29792201)
- the compound inhibits the reaction [Antigens, Dermatophagoides results in increased expression of CXCL10 mRNA] (PMID 29792201)
- the compound promotes the reaction [Antigens, Dermatophagoides results in increased expression of CXCL5 mRNA] (PMID 29792201)
- the compound inhibits the reaction [Antigens, Dermatophagoides results in increased expression of IFIT1 mRNA] (PMID 29792201)
- the compound inhibits the reaction [Antigens, Dermatophagoides results in increased expression of IL13 mRNA] (PMID 29792201)
- the compound promotes the reaction [Antigens, Dermatophagoides results in increased expression of IL4 mRNA] (PMID 29792201)
- the compound inhibits the reaction [Antigens, Dermatophagoides results in increased expression of IRF7 mRNA] (PMID 29792201)
- the compound inhibits the reaction [Antigens, Dermatophagoides results in increased expression of LY6I mRNA] (PMID 29792201)
- [Antigens, Dermatophagoides co-treated with the compound] results in increased expression of MCPT1 mRNA (PMID 29792201)
- the compound promotes the reaction [Antigens, Dermatophagoides results in increased expression of MCPT1 protein] (PMID 29792201)
- the compound promotes the reaction [Antigens, Dermatophagoides results in increased expression of MMP12 mRNA] (PMID 29792201)
- [Antigens, Dermatophagoides co-treated with the compound] results in increased expression of MUC5AC mRNA (PMID 29792201)
- the compound promotes the reaction [Antigens, Dermatophagoides results in increased expression of SAA3 mRNA] (PMID 29792201)
- [Antigens, Dermatophagoides co-treated with the compound] results in increased expression of SLC26A4 mRNA (PMID 29792201)
- the compound promotes the reaction [Antigens, Dermatophagoides results in increased expression of SLC26A4 mRNA] (PMID 29792201)

Effects on cell and tissue processes:
- the compound inhibits the reaction [Cisplatin results in increased apoptotic process], in Embryo, Mammalian, Fibroblasts, Cell Line (PMID 29879412)
- the compound inhibits the reaction [Cisplatin results in increased apoptotic process], in Embryo, Mammalian, Fibroblasts, Cell Line, Transformed (PMID 29879412)
- the compound inhibits the reaction [Cisplatin results in increased necrotic cell death], in Embryo, Mammalian, Fibroblasts, Cell Line (PMID 29879412)
- the compound promotes the reaction [Antigens, Dermatophagoides results in increased negative regulation of macrophage chemotaxis], in Lung (PMID 29792201)
- the compound results in increased positive regulation of cell death, in RAW 264.7 Cells (PMID 27693598)
- the compound results in increased positive regulation of cellular extravasation, in Lung (PMID 29792201)
- [Antigens, Dermatophagoides co-treated with the compound] results in increased positive regulation of eosinophil extravasation, in Lung (PMID 29792201)
- [Antigens, Dermatophagoides co-treated with the compound] results in increased positive regulation of immunoglobulin production, in Plasma (PMID 29792201)
- the compound promotes the reaction [Antigens, Dermatophagoides results in increased positive regulation of mast cell chemotaxis], in Lung (PMID 29792201)
- the compound results in increased positive regulation of mast cell chemotaxis, in Lung (PMID 29792201)
- the compound promotes the reaction [Antigens, Dermatophagoides results in increased positive regulation of mucus secretion], in Lung (PMID 29792201)
- the compound inhibits the reaction [Antigens, Dermatophagoides results in increased positive regulation of neutrophil extravasation], in Lung (PMID 29792201)
- the compound promotes the reaction [Antigens, Dermatophagoides results in increased positive regulation of neutrophil extravasation], in Lung (PMID 29792201)
- [Antigens, Dermatophagoides co-treated with the compound] results in increased positive regulation of type II hypersensitivity, in Lung (PMID 29792201)
- the compound inhibits the reaction [Cisplatin results in increased reactive oxygen species biosynthetic process], in Embryo, Mammalian, Fibroblasts, Cell Line (PMID 29879412)
- the compound inhibits the reaction [Cisplatin results in increased reactive oxygen species biosynthetic process], in Embryo, Mammalian, Fibroblasts, Cell Line, Transformed (PMID 29879412)
- [Antigens, Dermatophagoides co-treated with the compound] affects regulation of lung goblet cell differentiation, in Lung, Goblet Cells (PMID 29792201)
- the compound inhibits the reaction [Cisplatin results in increased superoxide anion generation], in Embryo, Mammalian, Fibroblasts, Cell Line (PMID 29879412)
- the compound inhibits the reaction [Cisplatin results in increased superoxide anion generation], in Embryo, Mammalian, Fibroblasts, Cell Line, Transformed (PMID 29879412)

Compound: ceric oxide (MeSH C030583)
